MNXR166574: reaction in the MetaNetX namespace

Reaction: a menaquinone + 2 superoxide = a menaquinol + 2 O2
Not balanced or not checked.
Compounds:
- a menaquinone (MNXM1088960; rheaP:9537)
- superoxide (MNXM1107906; chebi:18421), O2, charge -1, SMILES [O][O-]
- a menaquinol (MNXM1088961; rheaP:9539)
- O2 (MNXM735438; chebi:15379), O2, charge 0, SMILES O=O

The same reaction in each source database:
- Rhea 29179: a menaquinol + 2 O2 = 2 superoxide + a menaquinone + 2 H(+)
